MNXR102255: Cytochrome P450 17A1

Reaction: acetate (MNXM26) + NADP(+) (MNXM5) + 3beta-hydroxyandrost-5-en-17-one (MNXM731293) + H2O (WATER) = 17alpha-hydroxypregnenolone (MNXM730460) + O2 (MNXM735438) + NADPH (MNXM738702)
Mass and charge balanced.
Compounds:
- acetate (MNXM26; chebi:30089), C2H3O2, charge -1, SMILES CC(=O)[O-]
- NADP(+) (MNXM5; chebi:58349), C21H25N7O17P3, charge -3, SMILES NC(=O)C1=CC=C[N+]([C@@H]2O[C@H](COP(=O)([O-])OP(=O)([O-])OC[C@H]3O[C@@H](N4C=NC5=C4N=CN=C5N)[C@H](OP(=O)([O-])[O-])[C@@H]3O)[C@@H](O)[C@H]2O)=C1
- 3beta-hydroxyandrost-5-en-17-one (MNXM731293; chebi:28689), C19H28O2, charge 0, SMILES C[C@]12CC[C@H](O)CC1=CC[C@@H]1[C@@H]2CC[C@]2(C)C(=O)CC[C@@H]12
- H2O (WATER; mnx:WATER), H2O, charge 0, SMILES [H]O[H]
- 17alpha-hydroxypregnenolone (MNXM730460; chebi:28750), C21H32O3, charge 0, SMILES CC(=O)[C@@]1(O)CC[C@H]2[C@@H]3CC=C4C[C@@H](O)CC[C@]4(C)[C@H]3CC[C@@]21C
- O2 (MNXM735438; chebi:15379), O2, charge 0, SMILES O=O
- NADPH (MNXM738702; chebi:57783), C21H26N7O17P3, charge -4, SMILES NC(=O)C1=CN([C@@H]2O[C@H](COP(=O)([O-])OP(=O)([O-])OC[C@H]3O[C@@H](N4C=NC5=C4N=CN=C5N)[C@H](OP(=O)([O-])[O-])[C@@H]3O)[C@@H](O)[C@H]2O)C=CC1
EC numbers: 4.1.2.30 (Transferred entry: 1.14.14.32)

The same reaction in each source database:
- BiGG P45017A2r_cho (Cytochrome P450 17A1): H2O H2O + Nicotinamide adenine dinucleotide phosphate + Dehydroepiandrosterone + Acetate = Nicotinamide adenine dinucleotide phosphate - reduced + O2 O2 + 17alpha-Hydroxypregnenolone
- BiGG RE1134C (RE1134): Acetate + H2O H2O + Nicotinamide adenine dinucleotide phosphate + Dehydroepiandrosterone = Nicotinamide adenine dinucleotide phosphate - reduced + O2 O2 + 17alpha-Hydroxypregnenolone
- BiGG RE1134M (RE1134): Acetate + H2O H2O + Nicotinamide adenine dinucleotide phosphate + Dehydroepiandrosterone = Nicotinamide adenine dinucleotide phosphate - reduced + O2 O2 + 17alpha-Hydroxypregnenolone
- ModelSEED rxn02443 (3beta-Hydroxyandrost-5-en-17-one acetaldehyde-lyase): NADPH + O2 + 17alpha-Hydroxypregnenolone = H2O + NADP + Acetate + DHA
- VMH RE1134C: O2 + Nicotinamide adenine dinucleotide phosphate - reduced + 17alpha-hydroxypregnenolone => Water + Nicotinamide adenine dinucleotide phosphate + Acetate + 3beta-hydroxyandrost-5-en-17-one
- VMH RE1134M: O2 + Nicotinamide adenine dinucleotide phosphate - reduced + 17alpha-hydroxypregnenolone => Water + Nicotinamide adenine dinucleotide phosphate + Acetate + 3beta-hydroxyandrost-5-en-17-one
- VMH RE1134R: O2 + Nicotinamide adenine dinucleotide phosphate - reduced + 17alpha-hydroxypregnenolone => Water + Nicotinamide adenine dinucleotide phosphate + 3beta-hydroxyandrost-5-en-17-one + Acetate
